Relations of Homo sapiens ALDH3A1 in KEGG, through Pathway Commons
These relations were computed from reaction records, so a cited paper may support only one of the underlying steps.

ALDH3A1 catalyses a step that follows the step catalysed by ACHE; AMDHD2; ASPA; BCHE; DERA; JMJD7-PLA2G4B; LIPA; LPCAT4; LPL; PLA2G10; PLA2G12A; PLA2G12B; PLA2G1B; PLA2G2A; PLA2G2C; PLA2G2D; PLA2G2E; PLA2G2F; PLA2G3; PLA2G4A; PLA2G4B; PLA2G4E; PLA2G5; PLA2G6; PLB1.
ALDH3A1 catalyses a step that follows the step catalysed by RPE65.
ALDH3A1 catalyses a step that precedes the step catalysed by DERA.